A KEGG ortholog group

## Reactions catalysed
- Protoporphyrinogen IX + 3 Acceptor <=> Protoporphyrin + 3 Reduced acceptor (R12605)

## Pathways
- Porphyrin metabolism (map00860)
- Metabolic pathways (map01100)
- Biosynthesis of secondary metabolites (map01110)
- Biosynthesis of cofactors (map01240)

## Modules
- Heme biosynthesis, plants and bacteria, glutamate => heme (M00121)

This ortholog is protoporphyrinogen IX oxidase.
KEGG ortholog K08973
Symbol: hemJ
EC: 1.3.99.-

## Genes in model organisms
- Pseudomonas aeruginosa PAO1: PA0661
- Synechocystis sp. PCC 6803: slr1790

## Cross-references
- COG: COG1981

## References
- Skotnicova P et al. The cyanobacterial protoporphyrinogen oxidase HemJ is a new b-type heme protein functionally coupled with coproporphyrinogen III oxidase. J Biol Chem 293:12394-12404 (2018) doi:10.1074/jbc.RA118.003441
